A drug

Properties
* Formula: C14H14ClN3O4S2
* Exact mass: 387.0114
* Mol weight: 387.86

Efficacy
* Antihypertensive, Diuretic, Na+-Cl- symport inhibitor

Targets
* SLC12A3 (TSC)

Class
* Cardiovascular agent
* DG03231  Antihypertensive
* DG01749  Thiazide diuretic
* DG01690  Sulfonamide diuretic
* DG01749  Thiazide diuretic

The drug described above: Benzylhydrochlorothiazide (JAN)
KEGG drug D01246
Also called: Behyd (TN)

Classification
* Drug groups > Cardiovascular agent > DG03231  Antihypertensive > DG01749  Thiazide diuretic
* Drug groups > Cardiovascular agent > DG01690  Sulfonamide diuretic > DG01749  Thiazide diuretic
* Target-based classification of drugs > Transporters > Solute carrier family > SLC12 > SLC12A3 (TSC)

Comment
* Thiazides
* Same as: C12675

Cross-references
* CAS: 1824-50-6
* PubChem: 7848309
* ChEBI: 31269
* LigandBox: D01246
* J-GLOBAL: J7.784D
